Vitamin D synthesis pathway (based on Bikle 2014 )
Vitamin D Binding Protein (VDBP) and Its Gene Polymorphisms—The Risk of Malignant Tumors and Other Diseases. Dominika Rozmus, et al. Int J Mol Sci. 2020 Nov;21(21):7822. PMC7659952, Figure 1

Vitamin D synthesis pathway (based on Bikle 2014 []).

Text mining of the figure suggests these Homo sapiens genes: GC
